N(7)-methylguanine-tRNA biosynthesis in Rhizobium etli (strain ATCC 51251 / DSM 11541 / JCM 21823 / NBRC 15573 / CFN 42)

Class: tRNA modification

Member: tRNA (guanine-N(7)-)-methyltransferase, gene trmB (RHE_CH00369), UniProt Q2KD95, EC 2.1.1.33
  guanosine(46) in tRNA + S-adenosyl-L-methionine = N(7)-methylguanosine(46) in tRNA + S-adenosyl-L-homocysteine [RHEA:42708]
  Function: Catalyzes the formation of N(7)-methylguanine at position 46 (m7G46) in tRNA.
  Evidence for the pathway: by sequence model
